MNXR180003: 4-alpha-glucanotransferase

Reaction: alpha-maltose (MNXM1106002) = C00293 (MNXM496867) + Amylose (MNXM727744)
Not balanced or not checked.
Compounds:
- alpha-maltose (MNXM1106002; chebi:18167), C12H22O11, charge 0, SMILES OC[C@H]1O[C@H](O[C@H]2[C@H](O)[C@@H](O)[C@@H](O)O[C@@H]2CO)[C@H](O)[C@@H](O)[C@@H]1O
- C00293 (MNXM496867; seedM:cpd29925)
- Amylose (MNXM727744; seedM:cpd11735), C6H10O5*2, charge 0, SMILES [*]O[C@H]1O[C@H](CO)[C@@H]([*])[C@H](O)[C@H]1O
EC numbers: 2.4.1.25 (4-alpha-glucanotransferase)

The same reaction in each source database:
- ModelSEED rxn31696 (4-alpha-glucanotransferase; R05196N_c): alpha-Maltose = Amylose + C00293
- ModelSEED rxn31697 (4-alpha-glucanotransferase; R05196N_p): alpha-Maltose = Amylose + C00293
